tetrahydromonapterin biosynthesis

Organism: Escherichia coli K-12 MG1655
Source: EcoCyc 27.1

Identifier: PWY0-1433
Pathway class: Signaling Molecule Biosynthesis
Linked pathways: 5,6,7,8-tetrahydromonapterin -> excreted into the medium
Evidence: experimental
References: PMID 19897652

Summary:
5,6,7,8-tetrahydromonapterin is the major tetrahydropterin in E. coli [PMID 11934271], although the biological role of tetrahydromonapterin in E. coli is currently unknown. It was shown to be a cofactor for the phenylalanine hydroxylase PhhA of Pseudomonas aeruginosa [PMID 19897652], but no enzyme requiring tetrahydromonapterin as a cofactor has yet been discovered in E. coli. 

Production of tetrahydromonapterin far exceeds production of folate, indicating that the majority of 7,8-dihydroneopterin 3'-triphosphate, the product of the first committed step of the superpathway of tetrahydrofolate biosynthesis and salvage pathway, is diverted from folate biosynthesis to this pathway [PMID 19897652].

High levels of monapterin are found in the growth medium [PMID 7015154].

Reactions in order:
1. GTP + H2O => H+ + formate + 7,8-dihydroneopterin 3'-triphosphate (EC 3.5.4.16; GTP-CYCLOHYDRO-I-RXN)
   enzyme: GTP cyclohydrolase I, encoded by folE (b2153); cofactors: Zn2+; activated by K+, UTP (allosteric), K+ (allosteric), a divalent cation (allosteric); inhibited by tetrahydrobiopterin (allosteric), dGTP (competitive), GDP (competitive), dTTP (competitive), ADP (competitive), ATP (competitive), UTP (competitive), phosphate (uncompetitive), guanosine tetraphosphate (competitive), phosphate, L-ascorbate, a chelate-complex; Km GTP 100 µM; evidence: experimental, PMID 8618856, 11056154, 11087827, 12297008. Note: Purification of the enzyme reported in [PMID 4296838, 821948] used E. coli B. The source of the enzyme reported in [PMID 1459137] is unclear.
2. 7,8-dihydroneopterin 3'-triphosphate <=> 7,8-dihydromonapterin triphosphate (EC 5.1.99.7; H2NTPEPIM-RXN)
   enzyme: dihydroneopterin triphosphate 2'-epimerase, encoded by folX (b2303); cofactors: Mg2+; Km 7,8-dihydroneopterin 3'-triphosphate 13 µM; evidence: experimental, PMID 9651328. Note: Partial [PMID 1103974] and full [PMID 9182560, 9006053] purification of the enzyme was first reported from E. coli B.  Based on steady-state kinetic parameters, the equilibrium constant for the reaction was estimated to be 0.77 [PMID 9651328].
3. 7,8-dihydromonapterin triphosphate + 3 H2O => 2 H+ + 7,8-dihydromonapterin + 3 phosphate (RXN0-6368)
   no enzyme is linked to this step in the database
4. H+ + 7,8-dihydromonapterin + NADPH => 5,6,7,8-tetrahydromonapterin + NADP+ (EC 1.5.1.50; RXN0-6367)
   enzyme: dihydromonapterin reductase, encoded by folM (b1606); Km 7,8-dihydromonapterin 147 µM; evidence: experimental, PMID 19897652. Note: The enzyme is specific for NADPH as a cofactor [PMID 19897652].

Genes (3): folE, folX, folM
